MNXR161148: Phospholipid: diacylglycerol acyltransferase (20:5(5Z,8Z,11Z,14Z,17Z)/20:5(5Z,8Z,11Z,14Z,17Z)/18:2(9Z,12Z))

Reaction: 1,2-Diacyl-sn-glycerol(20:5(5Z,8Z,11Z,14Z,17Z)/20:5(5Z,8Z,11Z,14Z,17Z)) + Phosphatidylcholine(14:0/18:2(9Z,12Z)) = 1-14:0-2-lysophosphatidylcholine + Triacylglycerol (20:5(5Z,8Z,11Z,14Z,17Z)/20:5(5Z,8Z,11Z,14Z,17Z)/18:2(9Z,12Z))
Not balanced or not checked.
Compounds:
- 1,2-Diacyl-sn-glycerol(20:5(5Z,8Z,11Z,14Z,17Z)/20:5(5Z,8Z,11Z,14Z,17Z)) (MNXM1091561; biggM:12dgr205n3)
- Phosphatidylcholine(14:0/18:2(9Z,12Z)) (MNXM1093707; biggM:pc140182n6)
- 1-14:0-2-lysophosphatidylcholine (MNXM1091648; biggM:1agpc140)
- Triacylglycerol (20:5(5Z,8Z,11Z,14Z,17Z)/20:5(5Z,8Z,11Z,14Z,17Z)/18:2(9Z,12Z)) (MNXM1094229; biggM:tag205n3205n3182n6)

The same reaction in each source database:
- BiGG PLDAGAT_EPA_EPA_LNA_PC_1_c (Phospholipid: diacylglycerol acyltransferase (20:5(5Z,8Z,11Z,14Z,17Z)/20:5(5Z,8Z,11Z,14Z,17Z)/18:2(9Z,12Z))): 1-14:0-2-lysophosphatidylcholine + Triacylglycerol (20:5(5Z,8Z,11Z,14Z,17Z)/20:5(5Z,8Z,11Z,14Z,17Z)/18:2(9Z,12Z)) = 1,2-Diacyl-sn-glycerol(20:5(5Z,8Z,11Z,14Z,17Z)/20:5(5Z,8Z,11Z,14Z,17Z)) + Phosphatidylcholine(14:0/18:2(9Z,12Z))
